Isopentenyl diphosphate biosynthesis via DXP pathway in Sulfurimonas denitrificans (strain ATCC 33889 / DSM 1251) (Thiomicrospira denitrificans (strain ATCC 33889 / DSM 1251))

Class: Isoprenoid biosynthesis

Sub-pathway: isopentenyl diphosphate from 1-deoxy-D-xylulose 5-phosphate
Step 2 of 6: Bifunctional enzyme IspD/IspF, gene ispDF (Suden_1487), UniProt Q30QG7, EC 2.7.7.60, 4.6.1.12
  2-C-methyl-D-erythritol 4-phosphate + CTP + H(+) = 4-CDP-2-C-methyl-D-erythritol + diphosphate [RHEA:13429]
  4-CDP-2-C-methyl-D-erythritol 2-phosphate = 2-C-methyl-D-erythritol 2,4-cyclic diphosphate + CMP [RHEA:23864]
  Cofactors: a divalent metal cation
  Evidence for the pathway: by sequence model
Step 3 of 6: 4-diphosphocytidyl-2-C-methyl-D-erythritol kinase, gene ispE (Suden_0440), UniProt Q30TG0, EC 2.7.1.148
  4-CDP-2-C-methyl-D-erythritol + ATP = 4-CDP-2-C-methyl-D-erythritol 2-phosphate + ADP + H(+) [RHEA:18437]
  Evidence for the pathway: by sequence model
Step 4 of 6: Bifunctional enzyme IspD/IspF, gene ispDF (Suden_1487), UniProt Q30QG7, EC 2.7.7.60, 4.6.1.12
  2-C-methyl-D-erythritol 4-phosphate + CTP + H(+) = 4-CDP-2-C-methyl-D-erythritol + diphosphate [RHEA:13429]
  4-CDP-2-C-methyl-D-erythritol 2-phosphate = 2-C-methyl-D-erythritol 2,4-cyclic diphosphate + CMP [RHEA:23864]
  Cofactors: a divalent metal cation
  Evidence for the pathway: by sequence model
Step 5 of 6: 4-hydroxy-3-methylbut-2-en-1-yl diphosphate synthase (flavodoxin), gene ispG (Suden_0376), UniProt Q30TM4, EC 1.17.7.3
  (2E)-4-hydroxy-3-methylbut-2-enyl diphosphate + oxidized [flavodoxin] + H2O + 2 H(+) = 2-C-methyl-D-erythritol 2,4-cyclic diphosphate + reduced [flavodoxin] [RHEA:43604]
  Cofactors: [4Fe-4S] cluster
  Function: Converts 2C-methyl-D-erythritol 2,4-cyclodiphosphate (ME-2,4cPP) into 1-hydroxy-2-methyl-2-(E)-butenyl 4-diphosphate.
  Evidence for the pathway: by sequence model
Step 6 of 6: 4-hydroxy-3-methylbut-2-enyl diphosphate reductase, gene ispH (Suden_0872), UniProt Q30S81, EC 1.17.7.4
  isopentenyl diphosphate + 2 oxidized [2Fe-2S]-[ferredoxin] + H2O = (2E)-4-hydroxy-3-methylbut-2-enyl diphosphate + 2 reduced [2Fe-2S]-[ferredoxin] + 2 H(+) [RHEA:24488]
  dimethylallyl diphosphate + 2 oxidized [2Fe-2S]-[ferredoxin] + H2O = (2E)-4-hydroxy-3-methylbut-2-enyl diphosphate + 2 reduced [2Fe-2S]-[ferredoxin] + 2 H(+) [RHEA:24825]
  Cofactors: [4Fe-4S] cluster
  Function: Catalyzes the conversion of 1-hydroxy-2-methyl-2-(E)-butenyl 4-diphosphate (HMBPP) into a mixture of isopentenyl diphosphate (IPP) and dimethylallyl diphosphate (DMAPP). Acts in the terminal step of the DOXP/MEP pathway for isoprenoid precursor biosynthesis.
  Evidence for the pathway: by sequence model
